Pilrb1
Organism: Mus musculus

Ligands in cell-cell communication lists:
- Cd99 (CD99 antigen): listed by CellChatDB v2, ConnectomeDB2025; CD99 signalling; cell-cell contact; PMID 18234675